WNT8A: pathway-derived functional interactions
Reactome functional interaction network. Organism: Homo sapiens.

WNT8A acts on [activation, catalysis] CTNNB1.
WNT8A acts on [activation] AMER1, APC, CSNK1A1.
WNT8A acts on [catalysis, same complex, shared input] DVL1, DVL2, DVL3.
WNT8A is acted on by [catalysis] CSNK1G2.
WNT8A is functionally linked, without direction, to [same complex, same reaction, shared input] AXIN1, GSK3B.
WNT8A is functionally linked, without direction, to [same complex, shared input] FZD1, FZD10, FZD2, FZD3, FZD4, FZD5, FZD6, FZD7, FZD8, FZD9, LRP5.
WNT8A is inhibited by (-) [inhibition, same complex, shared input] LRP6.
WNT8A is inhibited by (-) [inhibition, shared input] WNT3A.
WNT8A is inhibited by (-) [inhibition] CER1, DKK1, KREMEN2, SFRP1, SFRP2, SFRP4, SOST, WIF1, WNT4, WNT5A, WNT9A.